Type: small molecule
Organism: Homo sapiens

Targets:
- [this small molecule] up-regulates the activity of TACR1 by chemical activation. PMID 31160049

Regulator: Substance P
Identifier: CHEBI:80308